Organism: Solanum lycopersicum (Tomato) (Lycopersicon esculentum)

Sub-pathway: pyruvate from D-glyceraldehyde 3-phosphate
Step 4 of 5: Enolase, gene PGH1, UniProt P26300, EC 4.2.1.11
  (2R)-2-phosphoglycerate => phosphoenolpyruvate + H2O [RHEA:10164] PMID:1841726
  Cofactors: Mg(2+)
  Location: Cytoplasm
  Evidence for the pathway: experimental (PMID:1841726)

Pathway: glycolysis (carbohydrate degradation) in Solanum lycopersicum (Tomato) (Lycopersicon esculentum).
